A KEGG ortholog group

Reactions catalysed:
- Abieta-8,11,13-triene + [Reduced NADPH---hemoprotein reductase] + Oxygen <=> Ferruginol + [Oxidized NADPH---hemoprotein reductase] + H2O (R12652)

Pathways:
- Diterpenoid biosynthesis (map00904)
- Biosynthesis of secondary metabolites (map01110)

Functional classification:
- KEGG Orthology (KO) > Brite Hierarchies > Protein families: metabolism > Cytochrome P450
- Enzymes > 1. Oxidoreductases > 1.14  Acting on paired donors, with incorporation or reduction of molecular oxygen > 1.14.14  With reduced flavin or flavoprotein as one donor, and incorporation of one atom of oxygen into the other donor > 1.14.14.175  this ortholog
- Cytochrome P450 > Cytochrome P450, plant type > CYP76 family

This ortholog is ferruginol synthase.
KEGG ortholog K20513
Symbol: CYP76AH1
EC: 1.14.14.175

References:
- Guo J et al. CYP76AH1 catalyzes turnover of miltiradiene in tanshinones biosynthesis and enables heterologous production of ferruginol in yeasts. Proc Natl Acad Sci U S A 110:12108-13 (2013) doi:10.1073/pnas.1218061110
- Bozic D et al. Towards Elucidating Carnosic Acid Biosynthesis in Lamiaceae: Functional Characterization of the Three First Steps of the Pathway in Salvia fruticosa and  Rosmarinus officinalis. PLoS One 10:e0124106 (2015) doi:10.1371/journal.pone.0124106
